ADCY10: pathway-derived functional interactions
Reactome functional interaction network. Organism: Homo sapiens.

- ADCY10 is acted on by [catalysis] GNGT2.
- ADCY10 is inhibited by (-) [inhibition] GNAI1.